MNXR112768: R09338

Reaction: glutathione disulfide (MNXM1371191) + CO2 (MNXM13) + beta-Rhodomycin (MNXM16339) + H2O (WATER) = 2 glutathione (MNXM490899) + O2 (MNXM735438) + 15-Demethoxy-epsilon-rhodomycin (MNXM9703)
Mass and charge balanced.
Compounds:
- glutathione disulfide (MNXM1371191; chebi:58297), C20H30N6O12S2, charge -2, SMILES [NH3+][C@@H](CCC(=O)N[C@@H](CSSC[C@H](NC(=O)CC[C@H]([NH3+])C(=O)[O-])C(=O)NCC(=O)[O-])C(=O)NCC(=O)[O-])C(=O)[O-]
- CO2 (MNXM13; chebi:16526), CO2, charge 0, SMILES O=C=O
- beta-Rhodomycin (MNXM16339; chebi:81879), C28H33NO10, charge 0, SMILES CC[C@@]1(O)C[C@H](O[C@H]2C[C@H](N(C)C)[C@H](O)[C@H](C)O2)C2=C(O)C3=C(C(=O)C4=CC=CC(O)=C4C3=O)C(O)=C2[C@H]1O
- H2O (WATER; mnx:WATER), H2O, charge 0, SMILES [H]O[H]
- glutathione (MNXM490899; chebi:57925), C10H16N3O6S, charge -1, SMILES [NH3+][C@@H](CCC(=O)N[C@@H](CS)C(=O)NCC(=O)[O-])C(=O)[O-]
- O2 (MNXM735438; chebi:15379), O2, charge 0, SMILES O=O
- 15-Demethoxy-epsilon-rhodomycin (MNXM9703; chebi:81878), C29H33NO11, charge 0, SMILES CC[C@@]1(O)C[C@H](O[C@H]2C[C@H](N(C)C)[C@H](O)[C@H](C)O2)C2=C(O)C3=C(C(=O)C4=CC=CC(O)=C4C3=O)C(O)=C2[C@H]1C(=O)O

The same reaction in each source database:
- KEGG R09338: 15-Demethoxy-epsilon-rhodomycin + Oxygen + 2 Glutathione <=> beta-Rhodomycin + CO2 + H2O + Glutathione disulfide
- ModelSEED rxn16179 (R09338): O2 + 2 GSH + H+ + 15-Demethoxy-epsilon-rhodomycin = H2O + CO2 + Oxidized glutathione + beta-Rhodomycin
